Relations of Homo sapiens KIFC2 in Comparative Toxicogenomics Database, through Pathway Commons
This database curates links between chemicals and genes. Its gene-to-gene pairs are inferred by rule, often only because both genes are linked to the same chemical, so the cited papers may not show a direct effect.

KIFC2 has its expression controlled by NOG [PMID 27188386].
KIFC2 is affected by 4-\{[(5,5,8,8-tetramethyl-5,6,7,8-tetrahydronaphthalen-2-yl)carbonyl]amino\}benzoic acid [PMID 16982809]; Arsenic Trioxide [PMID 22521957]; Rosiglitazone [PMID 16982809]; benzo[a]pyrene [PMID 20106945, 27901495]; butanal [PMID 26079696]; cyclosporin A [PMID 20106945]; dorsomorphin [PMID 27188386]; doxorubicin [PMID 29803840]; entinostat [PMID 27188386]; lead(0) [PMID 28903495]; quercetin [PMID 21632981]; valproic acid [PMID 17292431, 19101580, 23179753, 24383497, 25979313, 26272509 and 3 more].